depsibosamycin B, depsibosamycin C, depsibosamycin D biosynthetic gene cluster from Streptomyces aurantiacus (MIBiG BGC0002360)

Organism: Streptomyces aurantiacus (NCBI taxon 47760)
Biosynthetic class: NRPS, Type I
Locus: MW740414.1, positions 1-47161. Evidence linking the locus to the compound: Heterologous expression; Gene expression correlated with compound production
Annotation: completeness unknown, quality questionable.

Compounds
- depsibosamycin B: SMILES COC1=C(C[C@H]2NC(=O)[C@@H](NC(=O)[C@@H](NC(=O)[C@H](CC(C)C)NC(=O)[C@@H](CC3=CC=C(O)C=C3)NC(=O)[C@H](CC3=CC=C(O)C=C3)NC(N)=O)[C@@H](O)C(=O)O)COC(=O)CNC(=O)[C@H](CC(C)C)NC2=O)C=CC(O)=C1; database ids npatlas:NPA033312
- depsibosamycin C: SMILES COC1=C(C[C@H]2NC(=O)[C@@H](NC(=O)[C@@H](NC(=O)[C@H](CC(C)C)NC(=O)[C@@H](CC3=CC=C(O)C=C3)NC(=O)[C@H](CC3=CC=C(O)C=C3)NC(=O)NC(=O)O)[C@@H](O)C(=O)O)COC(=O)CNC(=O)[C@H](CC(C)C)NC2=O)C=CC(O)=C1; database ids npatlas:NPA033313
- depsibosamycin D: SMILES COC1=C(C[C@H]2NC(=O)[C@@H](NC(=O)[C@@H](NC(=O)[C@H](CC(C)C)NC(=O)[C@@H](CC3=CC=C(O)C=C3)NC(=O)[C@H](CC3=CC=C(O)C=C3)NC(C)=O)[C@@H](O)C(=O)O)COC(=O)CNC(=O)[C@H](CC(C)C)NC2=O)C=CC(O)=C1; database ids npatlas:NPA033314

Genes, in cluster order
- UEF20572.1 (120 aa, - strand): hypothetical protein
- UEF20573.1 (99 aa, - strand): hypothetical protein
- UEF20574.1 (186 aa, - strand): hypothetical protein
- UEF20575.1 (136 aa, - strand): hypothetical protein
- UEF20576.1 (48 aa, - strand): hypothetical protein
- UEF20577.1 (84 aa, - strand): acyl carrier protein. predicted role: biosynthetic, additional; domains PP-binding
- UEF20591.1 (1445 aa, - strand): nonribosomal peptide synthetase. predicted role: biosynthetic; domain order Condensation_LCL - AMP-binding - PCP - Epimerization - TIGR01720
- UEF20592.1 (1179 aa, - strand): nonribosomal peptide synthetase. predicted role: biosynthetic; domain order Condensation_Starter - AMP-binding - PCP
- UEF20578.1 (3198 aa, + strand): nonribosomal peptide synthetase. predicted role: biosynthetic; domain order NRPS-COM_Nterm - Cglyc - AMP-binding - PCP - Condensation_LCL - AMP-binding - PCP - Condensation_LCL - AMP-binding - PCP
- UEF20579.1 (313 aa, + strand): dioxygenase. predicted role: biosynthetic, additional; domain order TauD
- UEF20580.1 (3948 aa, + strand): nonribosomal peptide synthetase. predicted role: biosynthetic; domain order Condensation_LCL - AMP-binding - PCP - Epimerization - TIGR01720 - Condensation_DCL - AMP-binding - PCP - Condensation_LCL - AMP-binding - PCP - Thioesterase
- UEF20581.1 (69 aa, + strand): MbtH protein. predicted role: biosynthetic, additional
- UEF20582.1 (61 aa, + strand): hypothetical protein
- UEF20583.1 (1136 aa, + strand): nonribosomal peptide synthetase. predicted role: biosynthetic; domain order AMP-binding - PP-binding
- UEF20584.1 (272 aa, + strand): alpha/beta hydrolase. predicted role: biosynthetic, additional; domains PF00561, Abhydrolase_6
- UEF20585.1 (330 aa, + strand): O-methyltransferase. predicted role: biosynthetic, additional
- UEF20586.1 (247 aa, - strand): ABC transporter. predicted role: transport
- UEF20587.1 (298 aa, + strand): ABC transporter. predicted role: other
- UEF20588.1 (412 aa, + strand): hypothetical protein
- UEF20589.1 (319 aa, + strand): ABC transporter. predicted role: transport
- UEF20590.1 (407 aa, + strand): hypothetical protein

Assembly line
Modules named Unk have no recorded position, so they may be out of order or listed twice.
Module Unk01 on UEF20591.1 (NRPS type1): adenylation selecting tyrosine [Structure-based inference [PMID 34203385]]
Module Unk02 on UEF20592.1 (NRPS type1): adenylation selecting tyrosine [Structure-based inference [PMID 34203385]]
Module Unk03 on UEF20578.1 (NRPS type1): adenylation selecting leucine [Structure-based inference [PMID 34203385]]
Module Unk04 on UEF20578.1 (NRPS type1): adenylation selecting aspartic acid [Structure-based inference; Homology]
Module Unk05 on UEF20578.1 (NRPS type1): adenylation selecting serine [Structure-based inference [PMID 34203385]]
Module Unk06 on UEF20580.1 (NRPS type1): adenylation selecting 5-methoxytyrosine [Structure-based inference; Homology]
Module Unk07 on UEF20580.1 (NRPS type1): adenylation selecting leucine [Structure-based inference [PMID 34203385]]
Module Unk08 on UEF20580.1 (NRPS type1): adenylation selecting glycine [Structure-based inference [PMID 34203385]]
Module Unk09 on UEF20583.1 (NRPS type1): adenylation selecting tyrosine [Structure-based inference; Homology]

References: PMID 34203385